Automatic matches of the figure's words to Mus musculus gene names (unchecked): oh, Gpt, Stat3

Caption: The elevation of the inflammatory indices, the proliferative signaling and the activation of the ROS-eliminating system. Outline of the results obtained so far. The level of inflammatory indices (TNF-α, GOT, GPT), the proliferative signaling (IL-6/STAT3 pathway), and the proliferative marker (histone H3) are investigated in the previous paper (Obayashi et al. ).
Paper: The protection mechanism of proline from D-galactosamine hepatitis involves the early activation of ROS-eliminating pathway in the liver. Yoko Obayashi, et al. Springerplus. 2015;4:199. PMC4424230, F5
Pathway figure: The elevation of the inflammatory indices, the proliferative signaling and the activation of the ROS-eliminating system
